Complex: ABL1-YWHAE complex
Species: Homo sapiens
Database: CORUM
Functions: actin binding; 14-3-3 protein binding; protein tyrosine kinase binding
Disease: ABL1 is involved in T-cell acute lymphoblastic leukemia (T-ALL) (PMID: 34508625).
Drugs: The ABL1-specific inhibitor Nilotinib significantly reduced the leukemia cell migration of Jurkat and L1210 cells induced by CXCL12 in vitro and infiltration into spleen in vivo, indicating the possible application of Nilotinib in T-ALL treatment (PMID: 34508625).
Cell line: Jurkat cells, L1210 cells
Purification: coimmunoprecipitation; western blot; Identification by mass spectrometry
Reference: PMID 34508625

Subunits (2):
- YWHAE (tyrosine 3-monooxygenase/tryptophan 5-monooxygenase activation protein epsilon): 14-3-3 protein epsilon
- ABL1 (ABL proto-oncogene 1, non-receptor tyrosine kinase): Tyrosine-protein kinase ABL1
